Reaction: 1,2-Diacyl-sn-glycerol(14:0/20:4(5Z,8Z,11Z,14Z)) (MNXM1091507) + Phosphatidylethanolamine (dihexadec-9enoyl, n-C16:1) (MNXM739592) = Triacylglycerol (14:0/20:4(5Z,8Z,11Z,14Z)/16:1(9Z)) (MNXM1094161) + a 1-acyl-sn-glycero-3-phosphoethanolamine (n-C16:1) (MNXM6601)
Not balanced or not checked.
Compounds:
- 1,2-Diacyl-sn-glycerol(14:0/20:4(5Z,8Z,11Z,14Z)) (MNXM1091507; biggM:12dgr140204n6)
- Phosphatidylethanolamine (dihexadec-9enoyl, n-C16:1) (MNXM739592; biggM:pe161), C37H70NO8P, charge 0, SMILES CCCCCCC=CCCCCCCCC(=O)OCC(COP(=O)([O-])OCC[NH3+])OC(=O)CCCCCCCC=CCCCCCC
- Triacylglycerol (14:0/20:4(5Z,8Z,11Z,14Z)/16:1(9Z)) (MNXM1094161; biggM:tag140204n61619Z)
- a 1-acyl-sn-glycero-3-phosphoethanolamine (n-C16:1) (MNXM6601; metacycM:CPD0-2151), C21H42NO7P, charge 0, SMILES CCCCCCCCC=CCCCCCC(=O)OC[C@@H](O)COP(=O)([O-])OCC[NH3+]

The same reaction in each source database:
- BiGG: 1-Acyl-sn-glycero-3-phosphoethanolamine (n-C16:1) + Triacylglycerol (14:0/20:4(5Z,8Z,11Z,14Z)/16:1(9Z)) = Phosphatidylethanolamine (dihexadec-9enoyl, n-C16:1) + 1,2-Diacyl-sn-glycerol(14:0/20:4(5Z,8Z,11Z,14Z))

Names: Phospholipid: diacylglycerol acyltransferase (14:0/20:4(5Z,8Z,11Z,14Z)/16:1(9Z))

Source identifiers: BiGG PLDAGAT_MYRS_ARA_HDE_PE_11_c
MetaNetX MNXR161589
